# AdcR regulon

Organism: Streptococcus suis 05ZYH33
Source: RegPrecise 3
Regulator type: Transcription factor
Regulation mode: repressor
Size: 6 genes in 3 operons
Method: comparative genomics reconstruction; positions are relative to the first gene's start codon

Regulated operons:
- rpsN2. Site: AATTAACTGGTTAATT at -39 (score 5.9). Genes: rpsN2 (SSU05_1535): Small subunit ribosomal protein S14, zinc-independent.
- adcR-adcC-adcB-adcA. Site: ACTTAACAAGTTAATT at -30 (score 5.4). Genes: adcR (SSU05_0109): Zinc homeostasis trancsriptional regulator AdcR, MarR family; adcC (SSU05_0110): Zinc ABC transporter, ATP-binding protein; adcB (SSU05_0111): Zinc ABC transporter, permease protein; adcA (SSU05_0112): Zinc ABC transporter, substrate-binding protein.
- inlA2. Site: ACTTAACTAGTAAATA at -205 (score 5.7). Genes: inlA2 (SSU05_1267): Predicted internalin A precursor.

Biological process: Zinc homeostasis
Effector: Zinc ion, (Zn2+)
Regulator family: MarR
Regulator locus tag: SSU05_0109
Regulog: AdcR - Streptococcaceae
